glutamine degradation I

Organism: Homo sapiens
Source: HumanCyc (Pathway Commons 12) GLUTAMINDEG-PWY

Evidence (PubMed): 6132422

Steps:

Step 1: L-glutamine + H2O → L-glutamate + ammonia + H+
Reaction: gln + H2O -> ammonia + glt + H+
Takes place in: cytosol
Enzyme or catalyst: glutaminase, kidney isoform; activated by phosphate | Asparagine synthetase [glutamine-hydrolyzing] (ASNS) | mitochondrial glutaminase precursor (kidney isoform) (GLS) [mitochondrion] | GLS (GLS2) [mitochondrion] (EC 3.5.1.2)
Evidence (PubMed): 10719215

Participating genes (3): ASNS, GLS, GLS2